Inhibition of Interferon Synthesis

Organism: Homo sapiens
Source: Reactome R-HSA-168305; GO: negative regulation of defense response to virus (GO:0050687)

Interferon Synthesis is inhibited.

Parent pathway: NS1 Mediated Effects on Host Pathways
Contains the pathways:
- Inhibition of IFN-beta

Participating genes (sub-pathways included) (0): 
Influenza A virus (A/Puerto Rico/8/1934(H1N1)) genes: NS